Organism: Homo sapiens
Source: miRTarBase
Content: experimentally tested microRNA to target interactions; genes are those of the organism named

Repressed targets with strong evidence (1):
- STAT3 (signal transducer and activator of transcription 3): ELISA, Luciferase reporter assay, qRT-PCR, Western blot; PMID 27351906

Weak evidence from HITS-CLIP, PMID 19536157 (2):
NDUFAF7, MSR1

Weak evidence from HITS-CLIP, PMID 23313552 (2):
RNF115, SCD

Weak evidence from HITS-CLIP, PMID 23824327 (3):
CCDC149, SRGAP2, TECPR2

Weak evidence from HITS-CLIP, PMID 27418678 (1):
- POU2F2 (POU class 2 homeobox 2)

Weak evidence from PAR-CLIP, PMID 20371350 (3):
BLTP3A, GNA13, QRFPR

Weak evidence from PAR-CLIP, PMID 21572407 (3):
- GLRX5 (glutaredoxin 5)
- RRM2 (ribonucleotide reductase regulatory subunit M2)
- ZNF850 (zinc finger protein 850)

Weak evidence from PAR-CLIP, PMID 22012620 (2):
- GTPBP10 (GTP binding protein 10)
- MYO10 (myosin X)

Weak evidence from PAR-CLIP, PMID 23446348 (3):
H1-0 RPL41 STRIP2

Weak evidence from PAR-CLIP, PMID 23592263 (5):
- ALDH9A1 (aldehyde dehydrogenase 9 family member A1)
- CREBRF (CREB3 regulatory factor)
- LOXL2 (lysyl oxidase like 2)
- PITPNM3 (PITPNM family member 3)
- TET3 (tet methylcytosine dioxygenase 3)

Weak evidence from PAR-CLIP, PMID 26701625 (1):
EIF2S3

Weak evidence from PAR-CLIP, PMID 27292025 (1):
RPL13A

microRNA: hsa-miR-410-5p
